Pathway figure: Protein O-GlcNAcylation depends on the flux of glucose through the hexosamine biosynthesis pathway
Paper: O-GlcNAcylation and Inflammation: A Vast Territory to Explore. Léa Baudoin, et al. Front Endocrinol (Lausanne). 2014;5:235. PMC4288382, Figure 1
Automatic matches of the figure's words to Mus musculus gene names (unchecked): oh, st, Ogt, Oga

Caption: Protein O-GlcNAcylation depends on the flux of glucose through the hexosamine biosynthesis pathway. A small fraction of the glucose entering the cell feeds the hexosamine biosynthetic pathway (HBP) to produce UDP-GlcNAc, the substrate used by O-GlcNAc-transferase (OGT) to add N-acetyl glucosamine on serine or threonine residues of cytosolic or nuclear proteins. This dynamic and reversible post-translational modification controls the activity, the localization, or the stability of proteins according to glucose availability. Glucose enters the HBP as fructose-6-phosphate. The latter is converted to glucosamine-6-phosphate by the glutamine:fructose-6-phosphate amidotransferase (GFAT), the rate limiting enzyme of the pathway. After a subset of reactions, UDP-N-acetylglucosamine (UDP-GlcNAc) is generated and used by OGT to add GlcNAc on serine or threonine residues of target proteins. The O-GlcNAc moiety is removed from O-GlcNAc-modified proteins by the O-GlcNAcase (OGA). Experimentally, O-GlcNAcylation of proteins can be increased by incubating the cells with high concentrations of glucose, or with glucosamine, which bypass the rate limiting step catalyzed by GFAT. Inhibitors of OGA such as O-[2-acetamido-2-deoxy-d-glucopyranosylidene] amino-N-phenylcarbamate (PUGNAc) or (3aR,5R,6S,7R,7aR)-2-(ethylamino)-3a,6,7,7a-tetrahydro-5-(hydroxymethyl)-5H-Pyrano[3,2-d]thiazole-6,7-diol (Thiamet-G) can also be used to increase the O-GlcNAc level on proteins.
